A KEGG ortholog group

## Functional classification
KEGG Orthology (KO) > Brite Hierarchies > Protein families: metabolism > Peptidases and inhibitors
Enzymes > 3. Hydrolases > 3.4  Acting on peptide bonds (peptidases) > 3.4.21  Serine endopeptidases > 3.4.21.117  stratum corneum chymotryptic enzyme
Peptidases and inhibitors > Serine peptidases > Family S1: chymotrypsin family

Name of this ortholog: kallikrein 7
KEGG ortholog K08668
Symbol: KLK7, PRSS6
EC: 3.4.21.117

## Genes in model organisms
Homo sapiens (human): KLK7
Mus musculus (house mouse): Klk7
Rattus norvegicus (rat): Klk7

## References
Devetzi M et al. Parallel overexpression and clinical significance of kallikrein-related peptidases 7 and 14 (KLK7 KLK14) in colon cancer. Thromb Haemost 109:716-25 (2013) PMID:23224034
